Reaction: H2O + 2-Hydroxyhexa-2,4-dienoate <-> 4-Hydroxy-2-oxohexanoate (SABIO-RK)
Pathways: Degradation of aromatic compounds; Metabolic pathways; Microbial metabolism in diverse environments; Xylene degradation
KEGG Reaction: R05864
MetaNetX Reaction: MNXR151503

Burkholderia xenovorans LB400: 2-oxopent-4-enoate hydratase (EC 4.2.1.80), mhpD (Q13VU0). Source: Determination of the metal ion dependence and substrate specificity of a hydratase involved in the degradation pathway of biphenyl/chlorobiphenyl (PMID 15691330).
  2-Hydroxyhexa-2,4-dienoate + H2O => 4-Hydroxy-2-oxohexanoate; cofactor Mg2+; rate law Michaelis-Menten; recombinant; pH 6, 25 °C; concentration(Mg2+) 0.003 M, kcat/Km(2-Hydroxyhexa-2,4-dienoate) 1.5e+06 ± 1e+05 M^-1 s^-1, kcat 60.5 ± 1.6 s^-1, concentration(2-Hydroxyhexa-2,4-dienoate) 4e-06 ± 0.0002 M, Km(2-Hydroxyhexa-2,4-dienoate) 4.08e-05 ± 2.6e-06 M